Putative osmoprotectant uptake system ATP-binding protein yehX (yehX, b2129, UniProt P33360)

Organism: Escherichia coli K-12 MG1655
EC: 7.4.2.-
Location: Cytoplasmic
General function: Involved in nucleotide binding
Specific function: May be part of an ABC transporter complex involved in uptake of osmoprotectant molecules. Probably responsible for energy coupling to the transport system

Metabolites
Adenosine triphosphate; ADP; Betaine; Choline; Hydrogen ion; Phosphate; Water

Gene Ontology
Function: adenyl nucleotide binding; adenyl ribonucleotide binding; ATP binding; ATPase activity; binding; catalytic activity; hydrolase activity; hydrolase activity, acting on acid anhydrides; hydrolase activity, acting on acid anhydrides, in phosphorus-containing anhydrides; nucleoside binding; nucleoside-triphosphatase activity; nucleotide binding; purine nucleoside binding; pyrophosphatase activity

References
PMID 9278503, PMID 15251200, PMID 16738553